iECBD_1354: Glycine and Serine Metabolism
Organism: Escherichia coli 'BL21-Gold(DE3)pLysS AG'
14 reactions and 14 genes.

1. D-serine dehydrogenase
   NADP+ + D-Serine <=> 2-Aminomalonate semialdehyde + H+ + NADPH  (cytosol)
   Genes: ECBD_2100

2. L-serine dehydrogenase, EC 1.1.1.276
   NADP+ + L-Serine <=> 2-Aminomalonate semialdehyde + H+ + NADPH  (cytosol)
   Genes: ECBD_2100

3. Glycerate kinase, EC 2.7.1.31, 2.7.1.165
   ATP + (R)-Glycerate => D-Glycerate 2-phosphate + ADP + H+  (cytosol)
   Genes: ECBD_0618

4. N-methyltryptophan oxidase, EC 1.5.3.2
   N-Methyltryptophan + H2O + O2 => Formaldehyde + Hydrogen peroxide + L-Tryptophan  (cytosol)
   Genes: ECBD_2541

5. Phosphoglycerate dehydrogenase, EC 1.1.1.95
   3-Phospho-D-glycerate + NAD+ => 3-Phosphohydroxypyruvate + H+ + NADH  (cytosol)
   Genes: ECBD_0825

6. Phosphoserine transaminase, EC 2.6.1.52
   3-Phosphohydroxypyruvate + L-Glutamate => 2-Oxoglutarate + O-Phospho-L-serine  (cytosol)
   Genes: ECBD_2688

7. Phosphoserine phosphatase (L-serine), EC 3.1.3.3
   H2O + O-Phospho-L-serine => Phosphate + L-Serine  (cytosol)
   Genes: ECBD_3632

8. Glycine hydroxymethyltransferase, reversible, EC 2.1.2.1
   L-Serine + 5,6,7,8-Tetrahydrofolate <=> Glycine + H2O + 5,10-Methylenetetrahydrofolate  (cytosol)
   Genes: ECBD_1133

9. Glycine C-acetyltransferase, EC 2.3.1.29, 2.3.1.37
   Acetyl-CoA + Glycine <=> L-2-Amino-3-oxobutanoate + CoA  (cytosol)
   Genes: ECBD_0108

10. L-serine deaminase, EC 4.3.1.15, 4.3.1.19, 4.3.1.17
   L-Serine => Ammonium + Pyruvate  (cytosol)
   Genes: ECBD_0628 or ECBD_1828 or ECBD_1828 or ECBD_4324

11. Phospho-L-serine phosphatase (periplasmic), EC 3.1.3.3
   H2O + O-Phospho-L-serine => Phosphate + L-Serine  (periplasm)
   Genes: ECBD_3977

12. Sarcosine oxidase, EC 1.5.3.1
   H2O + O2 + Sarcosine => Formaldehyde + Glycine + Hydrogen peroxide  (cytosol)
   Genes: ECBD_2541

13. D-serine deaminase, EC 4.3.1.18
   D-Serine => Ammonium + Pyruvate  (cytosol)
   Genes: ECBD_1306

14. L-threonine dehydrogenase, EC 1.1.1.103
   NAD+ + L-Threonine => L-2-Amino-3-oxobutanoate + H+ + NADH  (cytosol)
   Genes: ECBD_0109

Genes: ECBD_2100, ECBD_1133, ECBD_0108, ECBD_0618, ECBD_2541, ECBD_0825, ECBD_2688, ECBD_3632, ECBD_3977, ECBD_1306, ECBD_0628, ECBD_1828, ECBD_4324, ECBD_0109